The TMEM164 Acyltransferase (TMEM164) Family (TC 9.B.457)

Transporter Classification Database family. Class 9: Incompletely Characterized Transport Systems; subclass 9.B: Putative transport proteins.

9.B.164. The TMEM164 Acyltransferase (TMEM164) Family Ferroptosis is an iron-dependent form of cell death driven by oxidation of polyunsaturated fatty acid (PUFA)-containing phospholipids. PUFA ether phospholipids (ePLs) promote ferroptosis. Reed et al. 2023 showed that TMEM164, the genetic ablation of which has been shown to protect cells from ferroptosis, is a cysteine active center enzyme that selectively transfers C20:4 acyl chains from phosphatidylcholine to lyso-ePLs to produce PUFA ePLs. Genetic deletion of TMEM164 across a set of ferroptosis-sensitive cancer cell lines caused selective reductions in C20:4 ePLs with minimal effects on C20:4 diacyl PLs, and this lipid profile produced protection from ferroptosis, suggesting a role for C20:4 ePLs in this form of cell death (Reed et al. 2023). It is also a transmembrane protein involved in shear stress signaling and hepatocarcinogenesis after a sustained virological response to hepatitis C virus (Nishikawa et al. 2023). Adeno-associated virus-mediated, astrocyte-specific TMEM164 overexpression in male and female mice prevents the induction of neurotoxic reactive astrocytes, dopaminergic neuronal loss and motor deficits in a Parkinson's disease model (Zhang et al. 2023). TMEM164 may be involved in the positive regulation of intramuscular fat deposition in pectoralis (Wang et al. 2023).